Metabolic pathways of lactic acid production and utilization in L
Major Role of NAD-Dependent Lactate Dehydrogenases in Aerobic Lactate Utilization in Lactobacillus plantarum during Early Stationary Phase. Philippe Goffin, et al. J Bacteriol. 2004 Oct;186(19):6661-6666. PMC516598, F1

(A) Metabolic pathways of lactic acid production and utilization in L. plantarum in aerobic conditions as proposed in the literature. (B) Proposed pathway for d- and l-lactate utilization in the stationary phase of aerobic growth of L. plantarum. [1], glycolysis; [2], l-nLDH (LdhL); [3], d-nLDH (LdhD); [4], l-iLDH; [5], d-iLDH; [6], pyruvate oxidase; [7], acetate kinase; [8], lactate racemase; [9], NADH oxidase; [10], NADH peroxidase; X, unknown electron acceptor.
